Data on one enzyme class from the literature (BRENDA) (part 7 of 7)
Reaction: ATP + tetrahydropteroyl-[gamma-Glu]n + L-glutamate = ADP + phosphate + tetrahydropteroyl-[gamma-Glu]n+1

Gomez-Gomez, Y.; Organista-Nava, J.; Rangel-Rodriguez, C.A.; Illades-Aguiar, B.; Moreno-Godinez, M.E.; Alarcon-Romero, L.D.; Leyva-Vazquez, M.A. Effect of folylpolyglutamate synthase A22G polymorphism on the risk and survival of patients with acute lymphoblastic leukemia (2014), Oncol. Lett., 8, 731-735 .
Organisms: Homo sapiens
Natural substrates and products: ATP + methotrexate + L-glutamate -> ADP + phosphate + L-glutamyl-methotrexate; ATP + tetrahydropteroyl-[gamma-Glu]n + L-glutamate -> ADP + phosphate + tetrahydropteroyl-[gamma-Glu]n+1
Cofactors: ATP
Metals and ions: Mg2+ (required)
Function: malfunction (the A22G polymorphism in the FPGS gene is associated with an increased risk of acute lymphoblastic leukemia (ALL) and plays a role in increasing the survival of patients with ALL, effects of folylpolyglutamate synthase A22G polymorphism on the risk and survival of patients with acute lymphoblastic leukemia, overview); physiological function (folylpolyglutamate synthase (FPGS) is the key enzyme that converts the chemotherapeutic agent, methotrexate (MTX), into MTX polyglutamate)
Source tissue: bone marrow; peripheral blood cell
Variants: A22G (a naturally occuring mutation, rs10760502 , phenotype, overview. The genotypes of the A22G polymorphism may be risk factors for acute lymphoblastic leukemia (ALL) and may play a role in the survival of patients with ALL)
Cloning: gene FPGS, genotyping in different human populations

Li, L.; Hill-Skinner, S.; Liu, S.; Beuchle, D.; Tang, H.M.; Yeh, C.T.; Nettleton, D.; Schnable, P.S. The maize brown midrib4 (bm4) gene encodes a functional folylpolyglutamate synthase (2015), Plant J., 81, 493-504 .
Organisms: Zea mays
Natural substrates and products: ATP + tetrahydropteroyl-[gamma-Glu]n + L-glutamate -> ADP + phosphate + tetrahydropteroyl-[gamma-Glu]n+1
Cofactors: ATP
Metals and ions: Mg2+ (required)
Function: malfunction (the enzyme expression is reduced in the brown midrib4 (bm4) mutant, the mutation of gene bm4 affects the accumulation and composition of lignin in maize, phenotype, overview. bm4 mutants exhibit a modest decrease in lignin concentration and an overall increase in the S:G lignin ratio relative to wild-type. At least four of 10 Mu-induced bm4 mutant alleles contain a Mu insertion in the FPGS GRMZM2G393334 gene); metabolism (folylpolyglutamate synthase (FPGS) functions in one-carbon (C1) metabolism and in lignin biosynthesis, lignin biosynthesispathway overview); physiological function (folylpolyglutamate synthase (FPGS) functions in one-carbon (C1) metabolism to polyglutamylate substrates of folate-dependent enzymes. Role for FPGS in lignin biosynthesis)
Variants: at least four of 10 Mu-induced bm4 mutant alleles contain a Mu insertion in the FPGS GRMZM2G393334 gene, PCR-based sequencing of Mu-tagging alleles, the enzyme expression is reduced in the brown midrib4 (bm4) mutant, bm4 encodes a functional FPGS, sequence analysis and quantitative RT-PCR expression analysis of bm4-Mu alleles
Cloning: gene GRMZM2G393334, DNA and amino acid sequence determination and analysis, expression of the enzyme in FPGS-deficient met7 yeast rescues the yeast mutant phenotype

Meng, H.; Jiang, L.; Xu, B.; Guo, W.; Li, J.; Zhu, X.; Qi, X.; Duan, L.; Meng, X.; Fan, Y.; Zhang, C. Arabidopsis plastidial folylpolyglutamate synthetase is required for seed reserve accumulation and seedling establishment in darkness (2014), PLoS ONE, 9, e101905 .
Organisms: Arabidopsis thaliana
Natural substrates and products: ATP + tetrahydropteroyl-[gamma-Glu]n + L-glutamate -> ADP + phosphate + tetrahydropteroyl-[gamma-Glu]n+1
Cofactors: ATP
Metals and ions: Mg2+ (required)
Function: malfunction (a T-DNA insertion mutant (atdfb-3 or fpgs1) of the plastidial folylpolyglutamate synthetase gene (AtDFB) is defective in seed reserves and skotomorphogenesis. Lower carbon and higher nitrogen content in the mutant seeds compared to wild-type are indicative of an altered C and N partitioning capacity. Higher levels of organic acids and sugars are detected in the mutant seeds compared with the wild-type. Mutant atdfb-3 seeds contain less total amino acids and individual Asn and Glu as well as NO3-. The mutant exhibts significant changes in seed storage. Defects in hypocotyl elongation are observed in atdfb-3 in darkness under sufficient nitrate conditions, and further enhances under nitrate limited conditions. Mutant sensitivity to limited nitrate during a narrow developmental window. Exogenous 5-formyl-tetrahydrofolate completely restores the hypocotyl length in atdfb-3 seedlings with nitrate as the sole N source. Further study demonstrated that folate profiling and N metabolism are perturbed in atdfb-3 etiolated seedlings. The activity of enzymes involved in N reduction and assimilation is altered in atdfb-3. Metabolite profiles in wild-type and atdfb-3 seeds, phenotype, overview); physiological function (the enzyme is required for seed reserves, hypocotyl elongation, and N metabolism in darkness, providing novel insights into potential associations of folate metabolism with seed reserve accumulation, N metabolism, and hypocotyl development in Arabidopsis thaliana)
Localisation: chloroplast
Source tissue: cotyledon; hypocotyl; strong expression of the enzyme in cotyledons and hypocotyl during early developmental stage, histochemical localization of AtDFB promoter activity and AtDFB expression patterns, overview; seed
Variants: generation of a T-DNA insertion mutant (atdfb-3) of the plastidial folylpolyglutamate synthetase gene (AtDFB). The mutant is defective in seed reserves and skotomorphogenesis. Lower carbon and higher nitrogen content in the mutant seeds compared to wild-type are indicative of an altered C and N partitioning capacity. Higher levels of organic acids and sugars are detected in the mutant seeds compared with the wild-type. Mutant atdfb-3 seeds contain less total amino acids and individual Asn and Glu as well as NO3-. The mutant exhibts significant changes in seed storage. Defects in hypocotyl elongation are observed in atdfb-3 in darkness under sufficient nitrate conditions, and further enhances under nitrate limited conditions. Mutant sensitivity to limited nitrate during a narrow developmental window. Exogenous 5-formyl-tetrahydrofolate completely restores the hypocotyl length in atdfb-3 seedlings with nitrate as the sole N source. Further study demonstrated that folate profiling and N metabolism are perturbed in atdfb-3 etiolated seedlings. The activity of enzymes involved in N reduction and assimilation is altered in atdfb-3. Exogenous 5-fluoro-tetrahydrofolate restores the wild-type hypocotyl phenotype in etiolated atdfb-3 mutant seedlings

Yamamoto, T.; Shikano, K.; Nanki, T.; Kawai, S. Folylpolyglutamate synthase is a major determinant of intracellular methotrexate polyglutamates in patients with rheumatoid arthritis (2016), Sci. Rep., 6, 35615 .
Organisms: Homo sapiens
Natural substrates and products: ATP + tetrahydropteroyl-[gamma-Glu]n + L-glutamate -> ADP + phosphate + tetrahydropteroyl-[gamma-Glu]n+1
Substrates and products: ATP + tetrahydropteroyl-[gamma-Glu]n + L-glutamate -> ADP + phosphate + tetrahydropteroyl-[gamma-Glu]n+1
Cofactors: ATP
Metals and ions: Mg2+ required
Function: physiological function enzyme FPGS may have a major role in regulating intracellular polyglutamation of methotrexate (MTX) in rheumatoid arthritis patients receiving low-dose weekly methotrexate therapy. MTX binds to the folate transporter, reduced folate carrier 1, gene SLC19A1, in order to enter target cells. Inside the cells, folylpolyglutamate synthetase (FPGS) converts MTX into MTX polyglutamates (MTXPGs), which show long-term persistence in target cells. Gamma-glutamyl hydrolase (GGH) is involved in removing glutamates from MTXPGs. After MTXPGs are converted back to MTX by GGH, the drug is removed from cells by adenosine triphosphate (ATP)-binding cassette transporters. Tetrahydrofolate is required for DNA synthesis and plays a vital role as an essential coenzyme in various aspects of amino acid metabolism, such as serine-glycine conversion and methionine synthesis. MTXPGs also inhibit aminoimidazole carboxamide ribonucleotide transformylase (ATIC), causing the intracellular accumulation of aminoimidazole carboxamide ribonucleotide, which in turn inhibits adenosine-metabolizing enzymes. Polymorphism of the SLC19A1, FPGS, and GGH genes play a vital role in intracellular metabolism of MTX, overview. Among the enzymes involved in intracellular conversion of MTX to MTXPGs, polymorphisms of the FPGS gene are determinants of the intracellular levels of MTXPGs
Variants: enzyme genotyping, 3 genotypes for 3 SNPs of FPGS, the methotrexate polyglutamates MTXPG3-5/1-2 ratio shows significant differences among these 3 genotypes for 3 different SNPs of FPGS
Cloning: FPGS enzyme genotyping, overview

Mazarei, M.; Baxter, H.L.; Srivastava, A.; Li, G.; Xie, H.; Dumitrache, A.; Rodriguez, M.; Natzke, J.M.; Zhang, J.Y.; Turner, G.B.; Sykes, R.W.; Davis, M.F.; Udvardi, M.K.; Wang, Z.Y.; Davison, B.H.; Blancaflor, E.B.; Tang, Y.; Stewart, C.N. Silencing folylpolyglutamate synthetase1 (FPGS1) in switchgrass (Panicum virgatum L.) improves lignocellulosic biofuel production (2020), Front. Plant Sci., 11, 843.
Organisms: Panicum virgatum
Substrates and products: ATP + tetrahydropteroyl-[gamma-Glu]n + L-glutamate -> ADP + phosphate + tetrahydropteroyl-[gamma-Glu]n+1
Source tissue: inflorescence (endogenous expression of PvFPGS1 transcripts is highest in the crown of plants. Transcript abundance decreases sequentially in leaves, internodes, inflorescences, and roots); internode (endogenous expression of PvFPGS1 transcripts is highest in the crown of plants. Transcript abundance decreases sequentially in leaves, internodes, inflorescences, and roots); leaf (endogenous expression of PvFPGS1 transcripts is highest in the crown of plants. Transcript abundance decreases sequentially in leaves, internodes, inflorescences, and roots); root (endogenous expression of PvFPGS1 transcripts is highest in the crown of plants. Transcript abundance decreases sequentially in leaves, internodes, inflorescences, and roots)
Application: energy production (silencing folylpolyglutamate synthetase1 (FPGS1) in Panicum virgatum improves lignocellulosic biofuel production)

Enzyme: EC 6.3.2.17: tetrahydrofolate synthase.
Gomez-Gomez 2014, Names used: Folylpolyglutamate synthase; FPGS
Li 2015, Protein: K7VM84
Li 2015, Names used: 100194131; Folylpolyglutamate synthase; FPGS; GRMZM2G393334
Meng 2014, Protein: FPGS1 (F4K2A1)
Meng 2014, Names used: AtDFB; Folylpolyglutamate synthetase; FPGS1
Yamamoto 2016, Protein: FPGS (Q05932)
Yamamoto 2016, Names used: Folylpolyglutamate synthase; FPGS
Mazarei 2020, Names used: folylpolyglutamate synthetase 1; FPGS1